H2AZ1 (Homo sapiens): relations recorded in Comparative Toxicogenomics Database
Pathway Commons computed the links between genes from records about chemicals. Many just mean that two genes share a chemical or a treatment in the cited papers.

H2AZ1 has its expression controlled by ESR2 [PMID 20884965].
H2AZ1 has its state changed by AQP7 [PMID 11972053, 32406909]; AQP9 [PMID 11972053, 19341753, 32406909]; AS3MT [PMID 28537708, 32406909]; CTSL [PMID 23968587, 32406909]; GSTO1 [PMID 16930657, 32406909]; OGA; PNP [PMID 12928150, 19248796, 32406909]; SLCO1B1 [PMID 16479312, 32406909].
H2AZ1 is affected by (+)-catechin [PMID 24763279]; 17beta-estradiol [PMID 16474171, 32145629]; 4-hydroxyphenyl retinamide [PMID 16671099]; Dasatinib [PMID 20579391]; Enterolactone [PMID 19167446]; N(alpha)-methyl-L-tryptophan [PMID 31054353]; Resveratrol [PMID 19167446, 23557933]; aflatoxin B1 [PMID 20106945]; aminoglutethimide [PMID 26102013]; arsenite(3-) [PMID 32406909]; atrazine [PMID 22378314]; azathioprine [PMID 22623647]; benzo[a]pyrene diol epoxide I [PMID 19150397]; bis(2-chloroethyl) sulfide [PMID 19778212, 25102026]; bisphenol A [PMID 16474171, 25181051, 29275510, 30903817, 32145629, 33221593]; chloropicrin [PMID 26352163]; cobalt dichloride [PMID 19320972, 19376846]; coumestrol [PMID 19167446]; cyclosporin A [PMID 20106945, 25562108]; diallyl trisulfide [PMID 34995734]; dicrotophos [PMID 28302478]; enzyme inhibitor [PMID 23301498]; fulvestrant [PMID 20543978]; genistein [PMID 16474171, 20884965]; leflunomide [PMID 28988120].
H2AZ1 is affected by paracetamol [PMID 29067470, 33387578]; polychlorobiphenyl [PMID 16474171]; pyrimidifen [PMID 33512557]; rotenone [PMID 33512557]; sodium arsenite [PMID 28595984, 34032870]; tamoxifen [PMID 20543978]; tebufenpyrad [PMID 33512557]; valproic acid [PMID 29154799].
H2AZ1 is in a complex with G3BP1.